Pathway figure: construction of mutant E
Paper: Preparation of kenaf stem hemicellulosic hydrolysate and its fermentability in microbial production of xylitol by Escherichia coliBL21. Siti Syazwani Mohd Shah, et al. Sci Rep. 2019;9:4080. PMC6411968, F7

Caption: Schematic diagram of (A) construction of mutant E. coli strain BL21 (DE3) ∆xylAB, p21XR and (B) its plausible metabolic pathway for xylitol production from xylose-based hydrolysate. Xlu-5P, xylulose-5-phosphate; G6P, glucose 6-phosphate; PEP, phosphoenolpyruvate; PGK, phosphoglycerate kinase; PCK, phosphoenolpyruvate carboxykinase; PK, pyruvate kinase; MDH, malate dehydrogenase; FR, fumarate reductase; PDH, pyruvate dehydrogenase; FL, pyruvate-formate lyase; FDH, formate dehydrogenase; AK, acetate kinase; ADH, alcohol dehydrogenase; XR, xylose reductase,.
